Possible mechanisms of action of metformin in cancer therapy
Metformin: current clinical applications in nondiabetic patients with cancer. Kailin Chen, et al. Aging (Albany NY). 2020 Feb 29;12(4):3993-4009. PMC7066888, F1

Possible mechanisms of action of metformin in cancer therapy. Metformin increases the ratio of AMP to ATP by inhibiting mitochondria complex I, activates the adenosine monophosphate activated protein kinase (AMPK) signaling pathway, and represses the insulin-like growth factor-1 receptor (IGF-1R) pathway. Furthermore, AMPK activation decreases the expression level of PD-L1, which allows cytotoxic T-lymphocyte-mediated tumor cell death. Last, metformin could increase the number of CD8+ T tumor-infiltrating lymphocytes. IGF-1, insulin-like growth factor-1; IGF-1R, insulin-like growth factor-1 receptor; IR, insulin receptor; LKB1, liver kinase B1; mTORC1, mammalian target of rapamycin complex 1; OCT, organic cation transporter; PI3K, phosphatidylinositol-4,5-bisphosphate 3-kinase; PD-1, programmed cell death protein-1; PD-L1, programmed death ligand-1.

Candidate Homo sapiens genes, from OCR of the figure and alias matching: IGF1, IGF1R, CD274, STK11, PDCD1, PRKAG2, PRKAA1, PRKAA2, PRKAB1, PRKAB2, PRKAG1, PRKAG3
